Possible Homo sapiens genes, matched automatically to the figure's text: CD44, RHOA, GAB1, MTOR

Caption: Schematic representation of signaling pathway mediating HMWH-induced anti-hyperalgesia. HMWH binds to CD44, its cognate receptor, to induce clustering in cell membrane lipid rafts and initiate signaling in downstream second messenger pathways. After HMWH binds to CD44, it can stimulate RhoA, which activates ROK to phosphorylate PLCε, increasing serine/threonine phosphorylation of the adaptor protein, Gab-1 and leading to activation of PI3Kγ/AKT/mTOR. CD44, cluster of differentiation 44 (hyaluronan receptor); RhoA, Rho family of GTPases; ROK, Rho-associated kinase; PLCε, phospholipase Cε; Gab1, scaffold protein; HMWH, high molecular weight hyaluronan; PI3K, phosphatidylinositol (PI) 3-kinase; AKT, protein kinase B; mTOR, mammalian target of rapamycin.
Paper: PI3Kγ/AKT Signaling in High Molecular Weight Hyaluronan (HMWH)-Induced Anti-Hyperalgesia and Reversal of Nociceptor Sensitization. Ivan J. M. Bonet, et al. J Neurosci. 2021 Oct 6;41(40):8414-8426. PMC8496198, F7
Pathway figure: PI3KG/AKT Signaling in High Molecular Weight Hyaluronan (HMWH)-Induced Anti-Hyperalgesia and Reversal of Nociceptor Sensitization
